Automatic matches of the figure's words to Homo sapiens gene names (unchecked): CTNNB1, PDK1, AKT1, AKT2, RACK1

Caption: Schematic representation of the most common signaling pathways influenced by probiotic strains employed in C. elegans studies. Each pathway is represented by a distinct color gradient. The list of single bacterial strains influencing the different pathways is reported in . Abbreviations used: AMPK: 5′ AMP-activated protein kinase; AKT-1/2: serine/threonine protein kinase orthologs; BAR-1: beta-catenin/armadillo Related-1; DAF: dauer formation; DBL-1: DPP/BMP-Like-1; HSF-1: heat-shock transcription factor-1; IIS: insulin/insulin-like growth factor-1; JKK-1: c-Jun N-terminal kinase kinase; JNK-1: c-Jun N-terminal kinase; MAPK: mitogen-activated protein kinase; NSY-1: neuronal symmetry-1; PDK-1: phosphoinositide-dependent kinase 1; PMK-1: p38 mitogen-activated protein kinase-1 ortholog; RACK-1: receptor activated protein C kinase; SEK-1: SAPK/ERK kinase-1; SGK-1: serine/threonine protein kinase ortholog; SKN-1: skinhead family member-1; SMA: small; TIR-1: toll interleukin-1 receptor-1.
Paper: Caenorhabditis Elegans and Probiotics Interactions from a Prolongevity Perspective. Marianna Roselli, et al. Int J Mol Sci. 2019 Oct;20(20):5020. PMC6834311, F2
Pathway figure: The most common signaling pathways influenced by probiotic strains employed in C
